2,4'-dichlorobiphenyl
Rattus norvegicus, Comparative Toxicogenomics Database, MeSH C029907

2,4'-dichlorobiphenyl binds to protein:
- Ar (PMID 14565775)
